West2019 - Cellular interactions constrain tumor growth (BioModels BIOMD0000000820)

Publication: PMID 30674661
Annotated as: EFO:0000311, NCIT:C28359, NCIT:C19388

These selections of models are described in the paper: Cellular interactions constrain tumor growth by Jeffrey West and Paul K. Newton
Significance: A mathematical model relating tumor heterogeneity at the cellular level to tumor growth at the macroscopic level is described based on a statistical mechanics framework. The model takes into account the number of accessible states available to each cell as well as their long-range coupling (population cooperation) to other cells. We show that the degree to which cell populations cooperate determines the number of independent cell states, which in turn dictates the macroscopic (volumetric) growth law. It follows that targeting cell-to-cell interactions or functional coupling among cell populations could be a way of mitigating and controlling tumor growth.
Abstract: A tumor is made up of a heterogeneous collection of cell types, all competing on a fitness landscape mediated by microenvironmental conditions that dictate their interactions. Despite the fact that much is known about cell signaling, cellular cooperation, and the functional constraints that affect cellular behavior, the specifics of how these constraints (and the range over which they act) affect the macroscopic tumor growth laws that govern total volume, mass, and carrying capacity remain poorly understood. We develop a statistical mechanics approach that focuses on the total number of possible states each cell can occupy and show how different assumptions on correlations of these states give rise to the many different macroscopic tumor growth laws used in the literature. Although it is widely understood that molecular and cellular heterogeneity within a tumor is a driver of growth, here we emphasize that focusing on the functional coupling of states at the cellular level is what determines macroscopic growth characteristics.

Compartments: compartment (size 1) NCIT:C13413

Species
- tumor at Exp-Lin growth: symbol tumor_at_Exp_Lin_growth; initial 1; NCIT:C120284
- tumor at Gen. logistic growth: symbol tumor_at_Gen__logistic_growth; initial 1; NCIT:C120284
- tumor at Gomp. growth: symbol tumor_at_Gomp__growth; initial 1; NCIT:C120284
- tumor at Power growth: symbol tumor_at_Power_growth; initial 1; NCIT:C120284
- tumor at Von Bert. growth: symbol tumor_at_Von_Bert__growth; initial 1; NCIT:C120284
- tumor at Exp growth: symbol tumor_at_Exp_growth; initial 1; NCIT:C120284
- tumor at Logistic growth: symbol tumor_at_Logistic_growth; initial 1; NCIT:C120284

Reactions
1. exponential-linear growth: (nothing) => tumor at Exp-Lin growth
   rate = compartment * Function_for_exponential_linear_growth(alpha_0_variable, tumor_at_Exp_Lin_growth, alpha_1_variable)
   GO:0040007
2. generalized logistic growth: (nothing) => tumor at Gen. logistic growth
   rate = compartment * Function_for_generalized_logistic_growth(alpha, tumor_at_Gen__logistic_growth, K, nu)
   GO:0040007
3. Gompertz growth: (nothing) => tumor at Gomp. growth
   rate = compartment * Function_for_Gompertz_growth(alpha, tumor_at_Gomp__growth, K)
   GO:0040007
4. power law model: (nothing) => tumor at Power growth
   rate = compartment * Function_for_power_law_model(a, tumor_at_Power_growth, gamma)
   GO:0040007
5. Von Bertalanffy equation: (nothing) => tumor at Von Bert. growth
   rate = compartment * Function_for_Von_Bertalanffy_equation(a, tumor_at_Von_Bert__growth, gamma, b)
   GO:0040007
6. exponential growth: (nothing) => tumor at Exp growth
   rate = compartment * Function_for_exponential_growth(alpha_0, tumor_at_Exp_growth)
   GO:0040007
7. logistic growth: (nothing) => tumor at Logistic growth
   rate = compartment * Function_for_logistic_growth(alpha, tumor_at_Logistic_growth, K)
   GO:0040007

Rules and equations
- gamma = 2 / 3

Functions
- Function_for_exponential_linear_growth(alpha_0, n, alpha_1) = alpha_0 * n + alpha_1
- Function_for_generalized_logistic_growth(alpha, n, K, v) = alpha * n * (1 - (n / K)^v)
- Function_for_Gompertz_growth(alpha, n, K) = alpha * n * ln(K) - alpha * n * ln(n)
- Function_for_Von_Bertalanffy_equation(a, n, gamma, b) = a * n^gamma - b * n
- Function_for_exponential_growth(alpha_0, n) = alpha_0 * n
- Function_for_power_law_model(a, n, gamma) = a * n^gamma
- Function_for_logistic_growth(alpha, n, K) = alpha * n * (1 - n / K)

Parameters
alpha_0 = 1; alpha_1 = 10000; tau = 10; alpha_1_variable (alpha_1 variable) = 0; alpha_0_variable (alpha_0 variable) = 1; alpha = 1; K = 100; nu = 0.3; a = 4; b = 0.2

Events
- exponential model switch: when time > tau, set alpha_1_variable = alpha_1_variable + alpha_1, alpha_0_variable = alpha_0_variable - alpha_0